Loratadine
Canis lupus familiaris, Comparative Toxicogenomics Database, MeSH D017336

Loratadine results in increased activity of protein:
- CASP3 (PMID 20570632)

Effects on cell and tissue processes:
- Loratadine inhibits the reaction [Calcimycin results in increased histamine secretion mediated by immunoglobulin], in Skin, Mast Cells (PMID 9055977)
- Loratadine inhibits the reaction [TAC1 protein modified form results in increased histamine secretion mediated by immunoglobulin], in Skin, Mast Cells (PMID 9055977)
